# Fluspirilene (USAN/INN)
KEGG drug D02629
Also called: Imap (TN)

Properties:
  Formula: C29H31F2N3O
  Exact mass: 475.2435
  Mol weight: 475.5727

Efficacy:
  Antipsychotic

Interactions:
  Drug interaction

Class:
  Cardiovascular agent
  DG01575  Calcium channel blocker

Classification:
  Anatomical Therapeutic Chemical (ATC) classification > N NERVOUS SYSTEM > N05 PSYCHOLEPTICS > N05A ANTIPSYCHOTICS > N05AG Diphenylbutylpiperidine derivatives > N05AG01 Fluspirilene
  Drug groups > Cardiovascular agent > DG01575  Calcium channel blocker

Comment:
  Diphenylbutylpiperidine derivative
  ATC code: N05AG01

Cross-references:
  CAS: 1841-19-6
  PubChem: 17396799
  LigandBox: D02629
  NIKKAJI: J7.791G
